Drug: Butylated hydroxytoluene (NF)
KEGG drug D02413

Properties
Formula: C15H24O
Exact mass: 220.1827
Mol weight: 220.35

Efficacy
Pharmaceutic aid (antioxidant)

Comment
Same as: C14693

Cross-references
CAS: 128-37-0
PubChem: 7849471
ChEBI: 34247
PDB-CCD: 3IM[PDBj]
LigandBox: D02413
J-GLOBAL: J2.939D
